# formate hydrogenlyase subunit 6
KEGG ortholog K15831
Symbol: hycF

## Functional classification
KEGG Orthology (KO) > Not Included in Pathway or Brite > Unclassified: metabolism > Energy metabolism

## Genes in model organisms
Escherichia coli K-12 MG1655: hycF

## Cross-references
COG: COG1143

## References
Sauter M et al. Mutational analysis of the operon (hyc) determining hydrogenase 3 formation in Escherichia coli. Mol Microbiol 6:1523-32 (1992) PMID:1625581
